MNXR183865: acyl-CoA:acyl-CoA alkyltransferase

Reaction: 2 ACYL-COA + H2O = 2 CoA + CPD-19853
Not balanced or not checked.
EC numbers: 2.3.3.20 (acyl-CoA:acyl-CoA alkyltransferase)

The same reaction in each source database:
- ModelSEED rxn41112: H2O + 2 ACYL-COA = 2 CoA + H+ + CPD-19853
